One subsystem of iCN718, a genome-scale metabolic model of Acinetobacter baumannii AYE: 11 reactions and 7 genes.

- D-Erythrose 4-phosphate + H2O + NAD+ <-> 4-Phospho-D-erythronate + 2 H+ + NADH in the cytosol. Erythrose 4-phosphate dehydrogenase (EC 1.2.1.72), encoded by ABAYE_RS13000.
- 4-Phospho-D-erythronate + NAD+ <-> H+ + NADH + 2-Oxo-3-hydroxy-4-phosphobutanoate in the cytosol. Erythronate 4-phosphate (4per) dehydrogenase (EC 1.1.1.290), encoded by ABAYE_RS04795.
- L-Glutamate + 2-Oxo-3-hydroxy-4-phosphobutanoate <-> 2-Oxoglutarate + O-Phospho-4-hydroxy-L-threonine in the cytosol. O-Phospho-4-hydroxy-L-threonine:2-oxoglutarate aminotransferase (EC 2.6.1.52), encoded by ABAYE_RS04905.
- H2O + O-Phospho-4-hydroxy-L-threonine -> 4-Hydroxy-L-threonine + Phosphate in the cytosol. 4-Hydroxy-L-threonine synthase (EC 4.2.3.1), encoded by ABAYE_RS17570.
- H+ + NAD+ + O-Phospho-4-hydroxy-L-threonine -> 3-Amino-2-oxopropyl phosphate + CO2 + NADH in the cytosol. HT44D, encoded by ABAYE_RS02990.
- 3-Amino-2-oxopropyl phosphate + 1-deoxy-D-xylulose 5-phosphate + NAD+ -> CO2 + 2 H2O + H+ + NADH + Pyridoxine 5'-phosphate + Phosphate in the cytosol. P5PSDP, encoded by ABAYE_RS05235.
- O2 + Pyridoxine 5'-phosphate -> Hydrogen peroxide + Pyridoxal 5'-phosphate in the cytosol. Pyridoxine 5'-phosphate oxidase (EC 1.4.3.5), encoded by ABAYE_RS01365.
- H2O + Pyridoxal 5'-phosphate -> Phosphate + Pyridoxal in the cytosol. Pyridoxal 5-phosphate phosphatase (EC 3.1.3.74), no gene assigned.
- O2 + Pyridoxine <-> Hydrogen peroxide + Pyridoxal in the cytosol. Pyridoxine oxidase (EC 1.1.3.12, 1.4.3.5), encoded by ABAYE_RS01365.
- 2 H2O + Ammonium + 0.5 O2 + Pyridoxal <-> 2 Hydrogen peroxide + Pyridoxamine in the cytosol. Pyridoxal oxidase (EC 1.4.3.5), encoded by ABAYE_RS01365.
- H2O + O2 + Pyridoxamine 5'-phosphate -> Hydrogen peroxide + Ammonium + Pyridoxal 5'-phosphate in the cytosol. Pyridoxamine 5'-phosphate oxidase (EC 1.4.3.5), encoded by ABAYE_RS01365.

Subsystem: Vitamin B6 metabolism